Complex: Neuronal nicotinic acetylcholine receptor complex, alpha4-alpha5-beta2
Organism: Mus musculus
Complex Portal accession: CPX-216
Also called: ionotropic acetylcholine receptor complex; neuronal acetylcholine receptor; alpha4-alpha5-beta2; neuronal nicotinic acetylcholine-gated ion channel complex; neuronal nicotinic cholinergic receptor complex, alpha4-alpha5-beta2; neuronal nicotinic acetylcholine-gated receptor-channel complex; neuronal nicotinic acetylcholine-gated cation channel complex; neuronal nicotinic acetylcholine-gated receptor complex
Assembly: Heteropentamer

A ligand-gated ion channel receptor complex that is sensitive to endogenous achetylcholine and exogenous nicotinic agents. Ligand binding causes a conformational change of the receptor resulting in the formation of a pore that is permeable to Na+ and/or Ca2+ (inward) and K+ (outward) thereby depolarising the neuron. Mediates fast, short-lived, predominantly post-synaptic (PMID:8461135) transmission of neurotransmitters. Mainly found in Central Nervous System. Has limited nicotine sensitivity compared to alpha4-beta2 receptor and is insensitive to pro-inflammatory cytokines, such as TNF-alpha or IL-1beta.

Properties: Pentamer with predicted stoichiometry of 2x alpha4-2x beta2-1x alpha5. The alpha subunit always supplies the ‘plus’-side of the ligand binding interface and determines ligand affinity whilst any subunit can supply the ‘minus’-binding side which determines ligand selectivity. At least two ligand binding sides are present. The alpha5 subunit can only occupy the 5th position and does not contribute to the ligand binding interfaces. Each subunit has four transmembrane domains and the transmembrane domains 2 line the channel influencing channel conductance and ion selectivity. Signal sequences guide cotranslational assembly in the ER membrane. Palmitoylation of cysteine residues during assembly influence cell-specific expression on the plasma membrane. N-linked, NH2-terminal glycosylation is required for insertion into the plasma membrane. Phosphorylation of the cytoplasmic loop regulates assembly, expression and function. MW ~290 kD for pentamer.

Gene Ontology: nicotinic acetylcholine-gated receptor-channel complex (GO:0005892); acetylcholine-gated cation channel activity (GO:0022848); membrane depolarization (GO:0051899); acetylcholine binding (GO:0042166)

Components:
- Chrna4 processed chain (Neuronal acetylcholine receptor subunit alpha-4, UniProt O70174-PRO_0000000352)
- Chrna5 processed chain (Neuronal acetylcholine receptor subunit alpha-5, UniProt Q2MKA5-PRO_0000304938)
- Chrnb2 processed chain (Neuronal acetylcholine receptor subunit beta-2, UniProt Q9ERK7-PRO_0000000380)

Ligands: acetylcholine (CHEBI:15355); nicotine (CHEBI:18723)
Evidence: biological system reconstruction evidence based on orthology evidence used in manual assertion (ECO:0005544)
References: PMID 24144909, PMID 20566638, PMID 19126755, PMID 10353988, PMID 19481063, PMID 25460185